phaseollidin hydratase
Rhea reaction RHEA:19769

Enzyme classification: EC 4.2.1.97, phaseollidin hydratase
Equation: phaseollidin hydrate = phaseollidin + H2O
Left side:
- phaseollidin hydrate: CHEBI:17465; formula C20H22O5, charge 0; SMILES CC(C)(O)CCc1c(O)ccc2c1O[C@H]1c3ccc(O)cc3OC[C@@H]21
Right side:
- phaseollidin: CHEBI:17556; formula C20H20O4, charge 0; SMILES CC(C)=CCc1c(O)ccc2c1O[C@H]1c3ccc(O)cc3OC[C@@H]21
- H2O [water]: CHEBI:15377; formula H2O, charge 0; SMILES O
Reaction SMILES (left to right): [H][C@@]12COC3=C(C=CC(O)=C3)[C@]1([H])OC1=C2C=CC(O)=C1CCC(C)(C)O>>[H][C@@]12COC3=C(C=CC(O)=C3)[C@]1([H])OC1=C(CC=C(C)C)C(O)=CC=C12.[H]O[H]
Status: approved, chemically balanced.
Gene Ontology function: GO:0047454 phaseollidin hydratase activity
Cross-references: MetaCyc 4.2.1.97-RXN; KEGG R04728

Literature: PMID:1521768
